apidaecin
Acyrthosiphon pisum, Comparative Toxicogenomics Database, MeSH C061361

Effects on cell and tissue processes:
- apidaecin results in increased negative regulation of reproductive process, in Genitalia, Female (PMID 28837113)
